Curated chemical-gene interactions, Comparative Toxicogenomics Database
Organism: Danio rerio

Effects on cell and tissue processes:
- the compound results in increased autophagy, in Embryo, Nonmammalian, Neurons (PMID 32298450)
- the compound inhibits the reaction [[Vehicle Emissions results in increased abundance of Particulate Matter] which results in increased negative regulation of neurogenesis], in Embryo, Nonmammalian, Neurons (PMID 32298450)

Compound: nilotinib (MeSH C498826)
